Organism: Arabidopsis thaliana

Ligands in cell-cell communication lists:
CHIA: listed by PlantPhoneDB; from interactome2.0
XTH4 (Xyloglucan endotransglucosylase/hydrolase protein 4): listed by PlantPhoneDB; from BIOGRID

Receptor: GP ALPHA 1